MNXR133264: protein-tyrosine-phosphatase

Reaction: 5-Fluoro-4-methylumbelliferone (MNXM166538) + phosphate (MNXM9) = 5-Fluoro-4-methylumbelliferyl phosphate (MNXM166539) + H2O (WATER)
Not balanced or not checked.
EC numbers: 3.1.3.48 (protein-tyrosine-phosphatase)

The same reaction in each source database:
- SABIO-RK 7190: H2O + 5-Fluoro-4-methylumbelliferyl phosphate = Phosphate + 5-Fluoro-4-methylumbelliferone
